Plek2 (MGI:MGI:1351466)
GO-CAM causal activity model. Organism: Mus musculus.

Annotated activities:
- Plek2 acts causally upstream of or within positive regulation of cell projection organization [PMID 10419454]
- Plek2 acts causally upstream of or within actin cytoskeleton organization [PMID 10419454]
- Plek2 has phosphatidylinositol-3,4-bisphosphate binding [PMID 11001876]
- Plek2 has phosphatidylinositol-3,5-bisphosphate binding [PMID 11001876]
Other statements:
- Plek2 (located in membrane) [PMID 10548495]
- Plek2 (located in plasma membrane) [PMID 10419454]